Subunit: COLEC11
Organism: Homo sapiens

Complexes listed under this subunit:
1. MASP1, COLEC11 [KEGG-MEDICUS]
2. MASP2, COLEC11 [KEGG-MEDICUS]
3. COLEC11 x6 [PDB; PDB:4ymd, PDB:4yli]
4. CL-LK-MASP2 lectin-protease complex: MASP2 x2, COLEC11, COLEC10 [ComplexPortal; PMID 25912189, 26489954, 14755292, 24174618, 20956340; PDB:4ymd, PDB:2j64, PDB:1szb, PDB:4yli]
5. CL-LK-MASP1 lectin-protease complex: MASP1 x2, COLEC11, COLEC10 [ComplexPortal; PMID 25912189, 26489954, 14755292, 24174618, 20956340; PDB:3gov, PDB:4ymd, PDB:2j64, PDB:3dem, PDB:4aqb, PDB:4yli]